Pathway figure: CAR-T: a potential gene carrier targeting solid tumor immune microenvironment
Paper: CAR-T: a potential gene carrier targeting solid tumor immune microenvironment. Minjie Wang, et al. Signal Transduct Target Ther. 2021;6:393. PMC8585982, F1
Possible Homo sapiens genes, matched automatically to the figure's text: CD80, CD86, CD28, CD4

Caption: Effects of CAR-T cells delivery system in cancer. a CAR-T cells enter in tumor area and cause the first killing: CAR-T cells recognize CAR antigens in a major histocompatibility complex (MHC)-independent manner and mediate secretory killing and non-secretory killing. b Reprogramming tumor immunosuppressive microenvironment and stimulating endogenous T cells: CAR-T cells deliver EV-based gene therapy to limit the accumulation of myeloid-derived suppressor cells (MDSCs) and inhibit TGF-β1 signaling pathway. Meanwhile, it also promotes the development of inflammatory dendritic cells (DCs) and an activation of endogenous T cells. c Turning “cold tumor” to “hot tumor” for glioblastoma: CAR-T cells deliver peptide antigen to cancer cells with CAR antigen loss and totally relieve the immune escape of tumor cells through endogenous immunity
